# Psph, phosphoserine phosphatase (Mus musculus)

Lipid-related gene in the LIPID MAPS Proteome Database (LMP006407). Gene ID 100678. UniProt Q99LS3.

Synonyms: AI480570; PSP; PSPase
Alternate names: phosphoserine phosphatase; O-phosphoserine phosphohydrolase
Map Location: 5 G1.3 5
EC Number: 3.1.3.3
Catalytic Activity: O-phospho-L(or D)-serine + H(2)O = L(or D)- serine + phosphate.
Cofactor: Name=Mg(2+); Xref=ChEBI:CHEBI:18420; Evidence={ECO:0000250}; Note=Binds 1 Mg(2+) ion per subunit. {ECO:0000250};
Function: Catalyzes the last step in the biosynthesis of serine from carbohydrates. The reaction mechanism proceeds via the formation of a phosphoryl-enzyme intermediates (By similarity). {ECO:0000250}.
Pathway: Amino-acid biosynthesis; L-serine biosynthesis; L-serine from 3-phospho-D-glycerate: step 3/3.
Similarity: Belongs to the SerB family. {ECO:0000305}.
Subunit: Homodimer. {ECO:0000250}.
KEGG pathways: Biosynthesis of amino acids; Carbon metabolism; Glycine, serine and threonine metabolism
GO function: calcium ion binding (ISS); magnesium ion binding (ISS); phosphoserine phosphatase activity (ISS)
GO process: dephosphorylation (IBA); L-serine biosynthetic process (IBA); L-serine metabolic process (ISS); response to mechanical stimulus (IEA); response to nutrient levels (IEA); response to testosterone (IEA)
GO component: cytoplasm (IBA); neuron projection (IEA)
Domains: HAD-like domain; HAD-superfamily hydrolase, subfamily IB, PSPase-like; Phosphoserine phosphatase SerB; Phosphoserine phosphatase, domain 2